Curated chemical-gene interactions, Comparative Toxicogenomics Database
Organism: Mus musculus

The compound results in decreased expression of mRNA:
- Npy, Pomc (PMID 9794456)

The compound results in increased expression of mRNA:
- Lep (PMID 7489415)

The compound results in increased expression of protein:
- Lep (PMID 15809509)

The compound results in decreased expression of:
- Retn (PMID 15809509)

Interactions in context:
- [Dietary Fats co-treated with the compound] results in decreased expression of ADIPOR1 protein (PMID 21382165)
- [Dietary Fats co-treated with the compound] results in decreased expression of ADIPOR2 protein (PMID 21382165)
- the compound inhibits the reaction [Lipopolysaccharides results in increased activity of CHUK protein] (PMID 10820281)
- [Dietary Fats co-treated with the compound] results in decreased expression of FAS protein (PMID 21382165)
- [Sodium Glutamate co-treated with the compound] results in increased expression of LEP mRNA (PMID 9794456)
- [Sodium Glutamate co-treated with the compound] results in increased expression of LEP protein (PMID 9794456)
- [Dietary Fats co-treated with the compound] results in decreased expression of PPARG protein (PMID 21382165)
- [Dietary Fats co-treated with the compound] results in increased expression of TGFB1 protein (PMID 21382165)
- [Dietary Fats co-treated with the compound] results in increased expression of TIMP1 protein (PMID 21382165)

Effects on cell and tissue processes:
- the compound results in increased adipose tissue development, in Viscera, Epididymis (PMID 15809509)
- the compound results in decreased carnitine O-palmitoyltransferase activity, in Liver (PMID 15044358)
- the compound results in decreased carnitine O-palmitoyltransferase activity, in Muscle, Skeletal (PMID 15044358)
- the compound results in increased cell death, in Ventromedial Hypothalamic Nucleus, Neurons (PMID 15044358)
- the compound results in increased neuron death, in Ventromedial Hypothalamic Nucleus, Neurons (PMID 12177191)

Compound: Aurothioglucose (MeSH D006051)
